NOSIP: innate immunity interactions
Curated in InnateDB. Organism: Homo sapiens.

- EGR1 interacts with NOSIP (physical association; NOSIP dna). chromatin immunoprecipitation assay, prostate cancer cell line, PMID 19032775